A compound

Properties
- Formula: C12H20N2O8
- Exact mass: 320.1220
- Mol weight: 320.30

Reactions
- 2'-Deoxymugineic acid + 2-Oxoglutarate + Oxygen <=> this compound + Succinate + CO2 (R07185, EC 1.14.11.24)
- this compound + 2-Oxoglutarate + Oxygen <=> 3-Epihydroxymugineic acid + Succinate + CO2 (R07186, EC 1.14.11.25)

Pathways
- Biosynthesis of various plant secondary metabolites (map00999)
- Metabolic pathways (map01100)
- Biosynthesis of secondary metabolites (map01110)

Modules
- Mugineic acid biosynthesis, methionine => 3-epihydroxymugineic acid (M00953)

Classification
- Secondary metabolites in pathway maps [br08011.html] > Biosynthetic pathways and modules of secondary metabolites

This compound is Mugineic acid.
KEGG compound C15500

Cross-references
- CAS: 69199-37-7
- PubChem: 17396492
- NIKKAJI: J134.071I
